ara Operon (SMP0001892, PW001878)

Organism: Escherichia coli
Category: Metabolite Pathway / Signaling

Summary
The araBAD operon in E. coli contains three genes which encode proteins involved in the metabolism of L-arabinose into a form useable by the pentose phosphate pathway. The operon can be repressed by the arabinose operon regulatory protein, a protein dimer that is produced in the cell. When arabinose is not present, it binds to the DNA in two specific locations, forming a loop in the DNA and preventing transcription from occurring. Inversely, the operon can be activated by the same arabinose operon regulatory protein in the presence of arabinose. In this case, the arabinose binds to the protein dimer, preventing it from forming the DNA loop and instead binding to the activator binding site upstream of the promoter. This binding helps RNA polymerase to bind and transcribe the operon. Finally, the araBAD operon functions like the lac operon, which only produces its enzymes in the absence of glucose. This is regulated by the cAMP-activated global transcriptional regulator (CRP). In the absence of glucose, cAMP levels build up in the cell, and it can bind to and activate CRP. The presence of both activated CRP and the arabinose operon regulatory protein promote the binding of RNA polymerase. The first gene in the operon, araB, encodes ribulokinase, an enzyme that irreversibly converts L-ribulose to L-ribulose-5-phsophate. The second gene, araA, encodes L-arabinose isomerase, an enzyme that convertsz L-arabinose to L-ribulose. This enzyme is the first step in the metabolism of arabinose. In between araA and araD are several non-coding extragenic sites. Finally, the last gene in the operon, araD, encodes L-ribulose-5-phosphate 4-epimerase, a protein that converts L-ribulose-5-phosphate to D-xylulose-5-phosphate, which then is used in the pentose phosphate pathway.

Steps
1. L-arabinose isomerase => L-arabinose isomerase (araA); in Cytosol
2. L-arabinose isomerase => Extragenic sites; in Cytosol
3. Extragenic sites => L-ribulose 5 phosphate 4-epimerase; in Cytosol
4. L-ribulose 5 phosphate 4-epimerase => L-ribulose-5-phosphate 4-epimerase AraD (araD); in Cytosol
5. L-ribulose 5 phosphate 4-epimerase => ρ-independent terminator; in Cytosol
6. cAMP-activated global transcriptional regulator CRP (crp) + 2 cAMP => cAMP+CAP (crp); in Cytosol
7. Arabinose + Arabinose operon regulatory protein (araC) => AraC activator (araC); in Cytosol
8. operator => Activator binding site; in Cytosol
9. Activator binding site => Promoter; in Cytosol
10. Promoter => L-ribulokinase; in Cytosol
11. L-ribulokinase => L-ribulokinase (araB); in Cytosol

Regulation
cAMP+CAP (crp) activates (+) Activator binding site
D-Glucose activates (+) cAMP
 Arabinose operon regulatory protein (araC) inhibits (-) operator
Arabinose activates (+)  Arabinose operon regulatory protein (araC)
AraC activator (araC) activates (+) Activator binding site

Proteins
Ribulokinase (araB, P08204); L-arabinose isomerase (araA, P08202); L-ribulose-5-phosphate 4-epimerase (araD, P08203); Arabinose operon regulatory protein (araC, P0A9E0); cAMP-activated global transcriptional regulator CRP (crp, P0ACJ8)

Metabolites
Arabinose; D-Glucose; cAMP

References
PMID 7608087, PMID 20491933, PMID 11102706, PMID 3549454, PMID 189315, PMID 328165, PMID 16756997, PMID 1630901, PMID 8520491, PMID 9548961, PMID 10769138, PMID 7019009, PMID 7008027, PMID 6283093, PMID 6280141, PMID 6280140, PMID 9278503